EC 3.4.24.7: interstitial collagenase (BRENDA) (part 4 of 7)
Reaction: Cleavage of the triple helix of collagen at about three-quarters of the length of the molecule from the N-terminus, at Gly775-/-Ile in the alpha1(I) chain. Cleaves synthetic substrates and alpha-macroglobulins at bonds where P1' is a hydrophobic residue
Function in Homo sapiens: genetic variants of a common functional polymorphism in the matrix metalloproteinase-1 gene promoter do not account for the itchy skin phenotype in epidermolysis bullosa [Almaani 2009]; physiological function (MMP-1 is involved in spontaneous resorption of disc herniation after sciatica, overview. MMP-3 appears to play a greater role than MMP-1 in disc herniation resorption) [Genevay 2009]; metabolism (altering the binding of at least two transcription factors, c-Jun and SP1, proteasome inhibition results in increased production of MMP-1 and decreases synthesis of type I collagen in human dermal fibroblasts. Differential effects of proteasome inhibition and TGF-beta on MMP-1 and MMP-2, overview) [Goffin 2010]; physiological function (MMP-1 or interstitial collagenase unwinds native type I collagen and initiate its degradation) [Goffin 2010]; physiological function (proteasome inhibition, e.g. by inhibitor bortezomib, in vitro decreases type I collagen and enhances MMP-1 production by human fibroblasts, thus favoring an antifibrotic fibroblast phenotype. These effects are dominant over the pro-fibrotic phenotype induced by transforming growth factor-beta) [Goffin 2010]; Rac1 signaling results in accumulation of type I collagen due to decreased collagenase activity, overview [Igata 2010]; malfunction (hsa-miR-222 regulates UM1 cancer cell invasion, at least in part, by indirectly regulating MMP1 expression through targeting superoxide dismutase SOD2 mRNA, overview) [Liu 2009a]; physiological function (role for MMP-1 in the TGF-beta- and EGF-stimulated collagen remodeling process) [Wilkins-Port 2009]; physiological function (MMP-1 is involved in in inflammatory atherosclerotic lesions and is known to be implicated in the vascular remodeling events preceding plaque rupture, the most common cause of acute myocardial infarction) [Soumetz 2009]; metabolism (effects of baicalin on the total protein amount and collagen I mRNA expression in periodontal ligament cells, and the regulatory effects on MMP-1/TIMP-1 expression, overview) [Cao 2010]; physiological function (increased expression of MMPs by toll-like receptor activation may be involved in infection-associated inflammation, cell migration and tissue remodelling in human skin) [Lee 2009]; physiological function (MMP-1 is increased in inflammatory conditions leading to destruction of extracellular matrix) [Bauer 2009]; physiological function (MMP-1 promotes osteoclastic bone resorption and bone metastases, the breast cancer cell produced MMP-1 is involved in the activation of the epidermal growth factor ligands that activate NF-kappaB ligand RANKL, via its central osteoclastogenic pathway receptor activator, to promote breast cancer osteolysis, molecular mechanism, overview) [Guise 2009]
Function in Homo sapiens: physiological function (MMP-1 is implicated in the degradation of human skin matrix proteins such as collagen and other components of extracellular matrix) [Yang 2009b]; physiological function (lithium-induced MMP-1 may participate in the reinforcement of endothelial cell senescence revealing a novel mechanism for lithium-induced tissue remodeling) [Struewing 2009]; metabolism (interleukin-6 and high glucose synergistically upregulate MMP-1 expression by U-937 cell mononuclear phagocytes via ERK1/2 and JNK pathways and c-Jun, MMP-1 regulation, overview) [Li 2010]; c-Jun is a key subunit of AP-1 known to be essential for MMP-1 transcription [Li 2010]; physiological function (matrix metalloproteinases play a pivotal role in tissue remodeling and destruction in inflammation-associated diseases such as cardiovascular disease and periodontal disease) [Li 2010]; metabolism (matrix metalloproteinase-1 is regulated in tuberculosis by a p38 MAPK-dependent, p-aminosalicylic acid-sensitive signaling cascade. The p38 MAPK pathway regulates the divergence between MMPs and TIMP-1, overview) [Rand 2009]; physiological function (matrix metalloproteinase-1 degrades the extracellular matrix and is implicated in tuberculosis-driven tissue destruction, signaling pathways regulating macrophage MMP-1 in human pulmonary tuberculosis, overview) [Rand 2009]; malfunction (inflammatory tissue destruction is central to pathology in cerebral tuberculosis with microglial-derived matrix metalloproteinases playing a key role in driving such damage) [Green 2010]; physiological function (MMP-1 is a zinc-dependent endopeptidase capable of degrading all components of the extracellular matrix) [Shim 2009]; malfunction (MMP-1 is involved in photoaging of the skin) [Moon 2009]; malfunction (periodontal disease is characterized by increased expression and activity of matrix metalloproteinases and insufficient expression/activity of their inhibitors, tissue inhibitors of matrix metalloproteinases, TIMPs. This altered MMP-TIMP balance results in progressive destruction of gingival and periodontal extracellular matrix) [Zeldich 2010]; physiological function (both plasma and mucosal levels of MMP-1 and TIMP-1 are independently correlated with ulcerative colitis, overview) [Wang 2009]; malfunction (hypoxia and specifically HIF-1a increase CXCR4 and MMP1 expression in JJ cell line and chondrosarcoma invasion in vitro) [Sun 2010]; malfunction (MMP-1 is downregulated 4fold during trophoblast differentiation, reduced MMP-1 expression in pre-eclampsia and fetal growth restriction) [Lian 2010]
Function in Homo sapiens: physiological function (throughout the process of invading and remodelling spiral arteries, extracellular matrix must be broken down and matrix metalloproteinases are major participants in this disintegration) [Lian 2010]; physiological function (MT1-MMP is identified as the dominant and direct-acting protease responsible for the type I collagenolytic activity mediated by both mouse and human pulmonary fibroblasts. MT1-MMP is shown to be essential for pulmonary fibroblast migration within three-dimensional (3-D) hydrogels of cross-linked type I collagen that recapitulate ECM barriers encountered in the in vivo environment) [Rowe 2011]; malfunction (the catalytically domain of MMP-1 (MMP-1 CAT) alone does not cleave collagen) [Karabencheva-Christova 2017]; ability of MMP-1 to unwind triple-helical collagen, collagenolytic matrix metalloproteinase structure-function relationships, molecular dynamics studies, overview. Conformational selection mechanism for collagenolysis with full-length MMPs. Dynamic crosscorrelation analysis of MMP-1 with THP, modelling. Molecular dynamics simulations are utilized to dock MMP-1 with the cleavage site region in type III collagen [Karabencheva-Christova 2017]; although collagenolytic matrix metalloproteinases (MMPs) possess common domain organizations, there are subtle differences in their processing of collagenous triple-helical substrates [Stawikowski 2015]; metabolism (methotrexate (MTX) significantly reduces collagen type I production in different strains of fibroblasts derived from neonatal, adult, and hypertrophic scar tissues, while under the same experimental conditions, it increases the expression of MMP-1. Possible involvement of MTX-induced extracellular signal-regulated kinase 1/2 (ERK1/2) pathway in MMP-1 production. Activation of ERK1/2 pathway plays an important role in MTX-induced MMP-1 expression in primary human dermal fibroblasts) [Nabai 2015]; physiological function (MMP-1 is one of the key regulators of the overall quantity of type I procollagen deposited by fibroblasts during scar formation. It increases collagen degradation in the extracellular matrix (ECM)) [Nabai 2015]; metabolism (astragaloside IV controls collagen reduction in photoaging skin by improving transforming growth factor-beta/Smad signaling suppression and inhibiting matrix metalloproteinase-1. Transforming growth factor beta type II protein and COL1 mRNA decreased but MMP-1 and Smad7 levels increased in the photoaging model group, which is reversed by topical application of AST. AST prevents collagen reduction from UV irradiation in photoaging skin) [Chen 2015]
Function in Homo sapiens: metabolism (the expression profiles of multiple and possibly redundant matrix-remodeling proteases (e.g., collagenases) differ strongly in health, disease, and development. Matrix metalloproteinases MMP-1 and MMP-13 cause distinct extracellular matrix (ECM) degradation, bringing about significantly distinct cellular phenotypes) [Solomonov 2016]; physiological function (the protease drives morphological, biochemical, and viscoelastic changes in the extracellular matrix (ECM) leading to unique ECM-cell crosstalk, complexity and selectivity of collagenase-associated degradation mechanisms during tissue remodeling. Matrix metalloproteinases MMP-1 and MMP-13 cause distinct extracellular matrix (ECM) degradation, bringing about significantly distinct cellular phenotypes. Specific influences of the highly abundant collagenases on fibroblast-ECM crosstalk, overview) [Solomonov 2016]
Expression in Homo sapiens: down-regulated (dexamethasone, and less potent also interleukin-1Ra and TNF, decrease levels of pro-MMP-1) [Genevay 2009]; up-regulated (bortezomib specifically increases the steady-state mRNA levels of MMP-1 and enhances the binding of c-Jun to the promoter of MMP-1. Disruption of the proximal AP-1-binding site in the promoter of MMP-1 severely impairs MMP-1 transcription in response to bortezomib. By altering the binding of at least two transcription factors, c-Jun and SP1, proteasome inhibition results in increased production of MMP-1 and decreases synthesis of type I collagen in human dermal fibroblasts) [Goffin 2010]; down-regulated (Rac1 inhibitor NSC23766 suppresses MMP1 in dermal fibroblasts, and half-lives of type I collagen protein are increased) [Igata 2010]; up-regulated (enhanced collagen degradation, in case of epithelial-to-mesenchymal transition stimulated by transforming growth factor-beta as well as epidermal growth factor receptor, is coupled to a significant increase in matrix metalloproteinase MMP-1 expression and is involved a proteolytic axis composed of plasmin, MMP-10, ec 3.4.24.22, and MMP-1) [Wilkins-Port 2009]; down-regulated (both the MMP-1 and TIMP-1 mRNA expression level are dramatically downregulated by baicalin) [Cao 2010]; up-regulated (phorbol 12-myristate 13-acetate and interleukin-1beta significantly stimulate the production of MMP-1 by periodontal ligament cells at both the transcriptional and the translational level) [Cao 2010]; up-regulated (activation of toll-like receptors TLR2, TLR3 or TLR5 increased the expression of MMP-1. MMP-1 and MMP-9 in human epidermal keratinocytes are induced by Pam3CSK4, Poly(I:C) and flagellin, which are ligands for TLR2, TLR3 and TLR5, respectively, overview. The induction of MMP-1 by the receptor ligands is inhibited by pretreatment with BAY11-7082, a NF-kappaB inhibitor, or SP600125, a JNK inhibitor. p38 MAPK activation negatively regulates MMP-1 induction by TLR2 or TLR5 activation, but not by TLR3 activation) [Lee 2009]; up-regulated (recombinantly overexpressed RhoB enhances migration and MMP1 expression of prostate cancer DU145 cells, overview) [Yoneda 2010]; up-regulated (matrix metalloproteinase-1 expression is induced by interleukin-1beta requiring acid sphingomyelinase, overview) [Bauer 2009]; up-regulated (UVA and UVB irradiation of dermal fibroblasts in vitro or human skin in vivo induces MMP-1 expression. MMP-1 expression and secretion induced by UV-B irradiation is inhibited by trans-zeatin, a cytokinin from Zea mays, and by PD98059, an ERK inhibitor, by SP600125, a JNK inhibitor and by SB203580, a p38 MAPK inhibitor. trans-Zeatin also inhibits UVB-induced ERK, JNK, p38 MAPK and c-Jun phosphorylation) [Yang 2009b]
Expression in Homo sapiens: up-regulated (lithium specifically induces a rapid and pronounced up-regulation of MMP-1 at the mRNA and protein levels, whereas the induction of two the other senescent cell markers plasminogen activator inhibitor-1 and interleukin-8 is either delayed or weak, respectively. Lithium affects MMP-1 expression mainly at the transcriptional level but neither the AP1/Ets regulatory sites nor the redox sensitive -1607/2G site in MMP-1 promoter are involved in lithium-dependent MMP-1 regulation) [Struewing 2009]; down-regulated (curcumin, a potent inhibitor for AP-1, or simvastatin inhibit the expression of MMP-1. Suppression of c-Jun expression by RNA interference significantly inhibits MMP-1 expression) [Li 2010]; up-regulated (interleukin-6, high glucose, and lipopolysaccharide act in concert and synergistically upregulate MMP-1 expression by U-937 mononuclear phagocytes via ERK1/2 and JNK pathways and c-Jun, mechanism, overview. c-Jun is a key subunit of AP-1 known to be essential for MMP-1 transcription) [Li 2010]; down-regulated (inhibititory effects of potent antioxidant astaxanthin on the MMP-1 induction by UV-A irradiation, overview) [Suganuma 2010]; up-regulated (induction of MMP-1 by UV-A irradiation treatment of cultured human dermal fibroblasts) [Suganuma 2010]; down-regulated (SB203580 and PD98059 suppress MMP-1 secretion) [Rand 2009]; up-regulated (MMP-1 expression and secretion is induced by infection with Mycobacterium tuberculosis by 57.8%, the specific inhibitor TIMP-1 expression is also induced by 243.7%. The MMP-1 induction is specifically inhibited by 4-aminosalicyclic acid via inhibiting a p38 MAPK-prostaglandin signaling cascade, overview) [Rand 2009]; down-regulated (dexamethasone suppression of MMP-1 gene expression) [Green 2010]; up-regulated (MMP-1 is 4.1fold induced by infection with Mycobacterium tuberculosis. Conditioned medium from Mycobacterium tuberculosis-infected human monocytes stimulates greater MMP-1 gene expression in human microglial cells than direct infection, overview. The induction is suppressed by dexamethasone. TNF-alpha and interleukin-1beta are necessary but not sufficient for upregulating MMP-1 secretion. NF-kappaB and AP-1 c-Jun/FosB heterodimers regulate induction of MMP-1 secretion by conditioned medium from Mycobacterium tuberculosis and are upregulated in granulomas from patients with cerebral tuberculosis. CoMTb upregulates MMP-1 gene expression and secretion in microglia) [Green 2010]
Expression in Homo sapiens: down-regulated (inhibition of MMP-1 expression by extracts of Kaempferia pandurata, overview) [Shim 2009]; up-regulated (MMP-1 expression is induced by UV-B irradiation, the induction is inhibited by extracts of Kaempferia pandurata, as are phosphorylation of MAP kinases ERK, JNK, and p38, overview) [Shim 2009]; down-regulated (fucoidan treatment significantly inhibits the expression of MMP-1) [Moon 2009]; up-regulated (UV-B irradiation induces MMP-1 expression and secretion. Inhibitory effects of Costaria costata fucoidan on UVB-induced MMP-1 promoter, mRNA, and protein expression in vitro by 41.8% at 10 ng/ml, 57.7% at 100 ng/ml, and 70% at 0.001 mg/ml compared to UV-B irradiation alone, overview) [Moon 2009]; up-regulated (MMP-1 is induced in gingival fibroblasts in response to inflammatory cytokines, such as TNF and interleukin-1. TNF treatment of human gingival fibroblasts significantly induces the expression of MMP-1 severalfold, while enamel matrix derivative alone has no effect) [Zeldich 2010]; down-regulated (expression of MMP-1 in cartilages and synovial tissues is suppressed by the treatment of curcumin and indomethacin. Production of MMP-1 is inhibited by curcumin in tumor necrosis factor-alpha-stimulated rheumatoid arthritis fibroblast-like synoviocytes and chondrocytes in a dose-dependent manner putatively through the inhibition of PKCdelta and the JNK/c-Jun signaling pathway, overview) [Mun 2009]; up-regulated (TNF-alpha and IL-1beta stimulate production of MMPs through the activation of mitogen-activated protein kinases, NF-kappaB and AP-1) [Mun 2009]; up-regulated (MMP-1 is upregulated after stroke in brain in the infarcted tissue compared to healthy control areas, overview) [Cuadrado 2009]; down-regulated (increased MMP1 expression in JJ cell line can be inhibited by siRNA directed at HIF-1a or CXCR4, the CXCR4 inhibitor AMD3100, as well as with ERK inhibitor U0126 and ERK siRNA) [Sun 2010]; up-regulated (hypoxia and specifically HIF-1a increase CXCR4, its ligand SDF1, and MMP1 expressions in JJ cell line and chondrosarcoma invasion in vitro, which can be inhibited by siRNA directed at HIF-1a or CXCR4, the CXCR4 inhibitor AMD3100, as well as with ERK inhibitor U0126 and ERK siRNA. Hypoxia increases MMP1 mRNA expression 9fold which is further increased to 23fold by SDF1 stimulation) [Sun 2010]; down-regulated (curcumin at the concentration of 2.5-5 mg/ml specifically downregulates MMP-1 mRNA in BT-483 and MDA-MB-231 breast cancer cell lines. Cell growth and proliferation is inhibited in presence of curcumin, overview) [Liu 2009b]
Expression in Homo sapiens: down-regulated (MMP-1 is downregulated 4fold during trophoblast differentiation, reduced MMP-1 expression in pre-eclampsia and fetal growth restriction) [Lian 2010]; up-regulated (expression of MMP-1 is markedly increased by both onion extract and quercetin in vitro in human skin fibroblasts) [Cho 2010]; up-regulated (methotrexate (MTX) increases the expression of MMP-1 in primary human neonatal, adult, and hypertrophic scar fibroblasts by 1.5fold 72 h after treatment with 50-500 ng/ml MTX) [Nabai 2015]
Localisation in Homo sapiens: extracellular [Du 2003, Friese 2009, Guise 2009, Kaner 2009, Wang 2009]; mitochondrion (intracellular association of MMP-1 to mitochondria and nuclei confers resistance to apoptosis and may explain the association of this enzyme with tumor cell survival and spreading) [Limb 2005]; nucleus (intracellular association of MMP-1 to mitochondria and nuclei confers resistance to apoptosis and may explain the association of this enzyme with tumor cell survival and spreading) [Limb 2005]; membrane [Shibayama 2008, Fineschi 2006, Poulalhon 2006, Shim 2008]; extracellular (MMP-1 is secreted by skin fibroblasts) [Yang 2009b]; extracellular (MMP-1 is secreted) [Rand 2009, Moon 2009]; extracellular (the enzyme is secreted) [Green 2010, Mun 2009, Cuadrado 2009, Nabai 2015]; extracellular matrix [Kaner 2009]

References:
[Du 2003] Du, X.; Chand, H.S.; Kisiel, W. Human tissue factor pathway inhibitor-2 does not bind or inhibit activated matrix metalloproteinase-1 (2003), Biochim. Biophys. Acta, 1621, 242-245.
[Limb 2005] Limb, G.A.; Matter, K.; Murphy, G.; Cambrey, A.D.; Bishop, P.N.; Morris, G.E.; Khaw, P.T. Matrix metalloproteinase-1 associates with intracellular organelles and confers resistance to lamin A/C degradation during apoptosis (2005), Am. J. Pathol., 166, 1555-1563.
[Shibayama 2008] Shibayama, H.; Hisama, M.; Matsuda, S.; Ohtsuki, M.; Iwaki, M. Effect of a novel ascorbic derivative, disodium isostearyl 2-O-L-ascorbyl phosphate on human dermal fibroblasts: increased collagen synthesis and inhibition of MMP-1 (2008), Biol. Pharm. Bull., 31, 563-568.
[Fineschi 2006] Fineschi, S.; Reith, W.; Guerne, P.A.; Dayer, J.; Chizzolini, C. Proteasome blockade exerts an antifibrotic activity by coordinately down-regulating type I collagen and tissue inhibitor of metalloproteinase-1 and up-regulating metalloproteinase-1 production in human dermal fibroblasts (2006), FASEB J., 20, 562-564.
[Poulalhon 2006] Poulalhon, N.; Farge, D.; Roos, N.; Tacheau, C.; Neuzillet, C.; Michel, L.; Mauviel, A.; Verrecchia, F. Modulation of collagen and MMP-1 gene expression in fibroblasts by the immunosuppressive drug rapamycin. A direct role as an antifibrotic agent? (2006), J. Biol. Chem., 281, 33045-33052.
[Shim 2008] Shim, J.S.; Kwon, Y.Y.; Hwang, J.K. The effects of panduratin A isolated from Kaempferia pandurata on the expression of matrix metalloproteinase-1 and type-1 procollagen in human skin fibroblasts (2008), Planta Med., 74, 239-244.
[Almaani 2009] Almaani, N.; Liu, L.; Harrison, N.; Tanaka, A.; Lai-Cheong, J.; Mellerio, J.E.; McGrath, J.A. New glycine substitution mutations in type VII collagen underlying epidermolysis bullosa pruriginosa but the phenotype is not explained by a common polymorphism in the matrix metalloproteinase-1 gene promoter (2009), Acta Derm. Venereol., 89, 6-11.
[Genevay 2009] Genevay, S.; Finckh, A.; Mezin, F.; Tessitore, E.; Guerne, P.A. Influence of cytokine inhibitors on concentration and activity of MMP-1 and MMP-3 in disc herniation (2009), Arthritis Res. Ther., 11, R169.
[Goffin 2010] Goffin, L.; Seguin-Estevez, Q.; Alvarez, M.; Reith, W.; Chizzolini, C. Transcriptional regulation of matrix metalloproteinase-1 and collagen 1A2 explains the anti-fibrotic effect exerted by proteasome inhibition in human dermal fibroblasts (2010), Arthritis Res. Ther., 12, R73.
[Igata 2010] Igata, T.; Jinnin, M.; Makino, T.; Moriya, C.; Muchemwa, F.C.; Ishihara, T.; Ihn, H. Up-regulated type I collagen expression by the inhibition of Rac1 signaling pathway in human dermal fibroblasts (2010), Biochem. Biophys. Res. Commun., 393, 101-105.
[Liu 2009a] Liu, X.; Yu, J.; Jiang, L.; Wang, A.; Shi, F.; Ye, H.; Zhou, X. MicroRNA-222 regulates cell invasion by targeting matrix metalloproteinase 1 (MMP1) and manganese superoxide dismutase 2 (SOD2) in tongue squamous cell carcinoma cell lines (2009), Cancer Genomics Proteomics, 6, 131-139.
[Wilkins-Port 2009] Wilkins-Port, C.E.; Ye, Q.; Mazurkiewicz, J.E.; Higgins, P.J. TGF-beta1 + EGF-initiated invasive potential in transformed human keratinocytes is coupled to a plasmin/MMP-10/MMP-1-dependent collagen remodeling axis: role for PAI-1 (2009), Cancer Res., 69, 4081-4091.
[Friese 2009] Friese, R.S.; Rao, F.; Khandrika, S.; Thomas, B.; Ziegler, M.G.; Schmid-Schoenbein, G.W.; OConnor, D.T. Matrix metalloproteinases: discrete elevations in essential hypertension and hypertensive end-stage renal disease (2009), Clin. Exp. Hypertens., 31, 521-533.
[Soumetz 2009] Soumetz, F.C.; Pastorino, L.; Ruggiero, C. Development of a piezoelectric immunosensor for matrix metalloproteinase-1 detection (2009), Conf. Proc. IEEE Eng. Med. Biol. Soc., 2009, 2775-2778.
[Cao 2010] Cao, Z.; Li, C.; Zhu, G. Inhibitory effects of baicalin on IL-1beta-induced MMP-1/TIMP-1 and its stimulated effect on collagen-I production in human periodontal ligament cells (2010), Eur. J. Pharmacol., 641, 1-6.
[Lee 2009] Lee, Y.; Kim, H.; Kim, S.; Kim, K.H.; Chung, J.H. Activation of toll-like receptors 2, 3 or 5 induces matrix metalloproteinase-1 and -9 expression with the involvement of MAPKs and NF-kappaB in human epidermal keratinocytes (2009), Exp. Dermatol., 19, e44-e49.
[Yoneda 2010] Yoneda, M.; Hirokawa, Y.; Ohashi, A.; Uchida, K.; Kami, D.; Watanabe, M.; Yokoi, T.; Shiraishi, T.; Wakusawa, S. RhoB enhances migration and MMP1 expression of prostate cancer DU145 (2010), Exp. Mol. Pathol., 88, 90-95.
[Bauer 2009] Bauer, J.; Huy, C.; Brenmoehl, J.; Obermeier, F.; Bock, J. Matrix metalloproteinase-1 expression induced by IL-1beta requires acid sphingomyelinase (2009), FEBS Lett., 583, 915-920.
[Guise 2009] Guise, T.A. Breaking down bone: new insight into site-specific mechanisms of breast cancer osteolysis mediated by metalloproteinases (2009), GENES DEV., 23, 2117-2123.
[Yang 2009b] Yang, B.; Ji, C.; Kang, J.; Chen, W.; Bi, Z.; Wan, Y. Trans-Zeatin inhibits UVB-induced matrix metalloproteinase-1 expression via MAP kinase signaling in human skin fibroblasts (2009), Int. J. Mol. Med., 23, 555-560.
[Struewing 2009] Struewing, I.T.; Durham, S.N.; Barnett, C.D.; Mao, C.D. Enhanced endothelial cell senescence by lithium-induced matrix metalloproteinase-1 expression (2009), J. Biol. Chem., 284, 17595-17606.
[Li 2010] Li, Y.; Samuvel, D.; Sundararaj, K.; Lopes-Virella, M.; Huang, Y. IL-6 and high glucose synergistically upregulate MMP-1 expression by U937 mononuclear phagocytes via ERK1/2 and JNK pathways and c-Jun (2010), J. Cell. Biochem., 110, 248-259.
[Suganuma 2010] Suganuma, K.; Nakajima, H.; Ohtsuki, M.; Imokawa, G. Astaxanthin attenuates the UVA-induced up-regulation of matrix-metalloproteinase-1 and skin fibroblast elastase in human dermal fibroblasts (2010), J. Dermatol. Sci., 58, 136-142.
[Rand 2009] Rand, L.; Green, J.A.; Saraiva, L.; Friedland, J.S.; Elkington, P.T. Matrix metalloproteinase-1 is regulated in tuberculosis by a p38 MAPK-dependent, p-aminosalicylic acid-sensitive signaling cascade (2009), J. Immunol., 182, 5865-5872.
[Green 2010] Green, J.A.; Elkington, P.T.; Pennington, C.J.; Roncaroli, F.; Dholakia, S.; Moores, R.C.; Bullen, A.; Porter, J.C.; Agranoff, D.; Edwards, D.R.; Friedland, J.S. Mycobacterium tuberculosis upregulates microglial matrix metalloproteinase-1 and -3 expression and secretion via NF-kappaB- and activator protein-1-dependent monocyte networks (2010), J. Immunol., 184, 6492-6503.
[Kaner 2009] Kaner, R.J.; Santiago, F.; Crystal, R.G. Up-regulation of alveolar macrophage matrix metalloproteinases in HIV1(+) smokers with early emphysema (2009), J. Leukoc. Biol., 86, 913-922.
[Shim 2009] Shim, J.S.; Choi, E.J.; Lee, C.W.; Kim, H.S.; Hwang, J.K. Matrix metalloproteinase-1 inhibitory activity of Kaempferia pandurata Roxb (2009), J. Med. Food, 12, 601-607.
[Moon 2009] Moon, H.J.; Park, K.S.; Ku, M.J.; Lee, M.S.; Jeong, S.H.; Imbs, T.I.; Zvyagintseva, T.N.; Ermakova, S.P.; Lee, Y.H. Effect of Costaria costata fucoidan on expression of matrix metalloproteinase-1 promoter, mRNA, and protein (2009), J. Nat. Prod., 72, 1731-1734.
[Zeldich 2010] Zeldich, E.; Koren, R.; Dard, M.; Weinberg, E.; Weinreb, M.; Nemcovsky, C.E. Enamel matrix derivative induces the expression of tissue inhibitor of matrix metalloproteinase-3 in human gingival fibroblasts via extracellular signal-regulated kinase (2010), J. Periodontal Res., 45, 200-206.
[Mun 2009] Mun, S.H.; Kim, H.S.; Kim, J.W.; Ko, N.Y.; Kim, D.K.; Lee, B.Y.; Kim, B.; Won, H.S.; Shin, H.S.; Han, J.W.; Lee, H.Y.; Kim, Y.M.; Choi, W.S. Oral administration of curcumin suppresses production of matrix metalloproteinase (MMP)-1 and MMP-3 to ameliorate collagen-induced arthritis: inhibition of the PKCdelta/JNK/c-Jun pathway (2009), J. Pharmacol. Sci., 111, 13-21.
[Cuadrado 2009] Cuadrado, E.; Rosell, A.; Penalba, A.; Slevin, M.; Alvarez-Sabin, J.; Ortega-Aznar, A.; Montaner, J. Vascular MMP-9/TIMP-2 and neuronal MMP-10 up-regulation in human brain after stroke: a combined laser microdissection and protein array study (2009), J. Proteome Res., 8, 3191-3197.
[Wang 2009] Wang, Y.D.; Tan, X.Y.; Zhang, K. Correlation of plasma MMP-1 and TIMP-1 levels and the colonic mucosa expressions in patients with ulcerative colitis (2009), Mediators Inflamm., 2009, 275072.
[Sun 2010] Sun, X.; Wei, L.; Chen, Q.; Terek, R. CXCR4/SDF1 mediate hypoxia induced chondrosarcoma cell invasion through ERK signaling and increased MMP1 expression (2010), Mol. Cancer, 9, 17.
[Liu 2009b] Liu, Q.; Loo, W.T.; Sze, S.C.; Tong, Y. Curcumin inhibits cell proliferation of MDA-MB-231 and BT-483 breast cancer cells mediated by down-regulation of NFkappaB, cyclinD and MMP-1 transcription (2009), Phytomedicine, 16, 916-922.
[Lian 2010] Lian, I.A.; Toft, J.H.; Olsen, G.D.; Langaas, M.; Bjorge, L.; Eide, I.P.; Bordahl, P.E.; Austgulen, R. Matrix metalloproteinase 1 in pre-eclampsia and fetal growth restriction: reduced gene expression in decidual tissue and protein expression in extravillous trophoblasts (2010), Placenta, 31, 516-520.
[Rowe 2011] Rowe, R.G.; Keena, D.; Sabeh, F.; Willis, A.L.; Weiss, S.J. Pulmonary fibroblasts mobilize the membrane-tethered matrix metalloprotease, MT1-MMP, to destructively remodel and invade interstitial type I collagen barriers (2011), Am. J. Physiol. Lung Cell Mol. Physiol., 301, L683-L692.
[Cho 2010] Cho, J.W.; Cho, S.Y.; Lee, S.R.; Lee, K.S. Onion extract and quercetin induce matrix metalloproteinase-1 in vitro and in vivo (2010), Int. J. Mol. Med., 25, 347-352.
[Karabencheva-Christova 2017] Karabencheva-Christova, T.G.; Christov, C.Z.; Fields, G.B. Collagenolytic matrix metalloproteinase structure-function relationships insights from molecular dynamics studies (2017), Adv. Protein Chem. Struct. Biol., 109, 1-24 .
[Stawikowski 2015] Stawikowski, M.J.; Stawikowska, R.; Fields, G.B. Collagenolytic matrix metalloproteinase activities toward peptomeric triple-helical substrates (2015), Biochemistry, 54, 3110-3121 .
[Nabai 2015] Nabai, L.; Kilani, R.T.; Aminuddin, F.; Li, Y.; Ghahary, A. Methotrexate modulates the expression of MMP-1 and type 1 collagen in dermal fibroblast (2015), Mol. Cell. Biochem., 409, 213-224 .
[Chen 2015] Chen, B.; Li, R.; Yan, N.; Chen, G.; Qian, W.; Jiang, H.L.; Ji, C.; Bi, Z.G. Astragaloside IV controls collagen reduction in photoaging skin by improving transforming growth factor-beta/Smad signaling suppression and inhibiting matrix metalloproteinase-1 (2015), Mol. Med. Rep., 11, 3344-3348 .
[Solomonov 2016] Solomonov, I.; Zehorai, E.; Talmi-Frank, D.; Wolf, S.G.; Shainskaya, A.; Zhuravlev, A.; Kartvelishvily, E.; Visse, R.; Levin, Y.; Kampf, N.; Jaitin, D.A.; David, E.; Amit, I.; Nagase, H.; Sagi, I. Distinct biological events generated by ECM proteolysis by two homologous collagenases (2016), Proc. Natl. Acad. Sci. USA, 113, 10884-10889 .